Findings from our laboratory using an animal model of the autoimmune disease, RA, reveal disease-related changes in B2-AR signaling that are dependent upon the lymphoid tissue examined
Molecular Mechanisms Underlying β-Adrenergic Receptor-Mediated Cross-Talk between Sympathetic Neurons and Immune Cells. Dianne Lorton, et al. Int J Mol Sci. 2015 Mar;16(3):5635-5665. PMC4394497, F11

Findings from our laboratory using an animal model of the autoimmune disease, RA, reveal disease-related changes in β2-AR signaling that are dependent upon the lymphoid tissue examined. Here, we illustrate our proposed model to explain the different receptor signaling in spleen (A) and lymph nodes that drain the arthritic hind limbs (DLN) (B). (A) In the spleen, classical signaling via cAMP-PKA (shown on left side) is abolished and β2-AR agonists fail to inhibit the production of IFN-γ. High SNS tone caused by high levels of circulating inflammatory cytokines, results in PKA and GRK2 phosphorylation of β2-ARs in Th1 cells (shown on right side). Phosphorylation by PKA and GRK2 then induces receptor desensitization, thus β2-AR agonists fail to decrease IFN-γ production. For comparison, the canonical signaling pathway for β2-ARs is shown on the left. (B) In the DLN of arthritic rats, β2-AR agonists increase the production of IFN-γ. This finding supports a shift in receptor signaling away from the classical pathway (left side) towards the non-canonical pathway (right side). In the proposed model, high SNS nerve firing in the DLN coupled with high local levels of inflammatory cytokines induces β2-AR phosphorylation by PKA and is phosphorylated byGRK5/6. Phosphorylation by GRK5/6 leads to the recruitment of β-arrestin-2 to the receptor. Beta-arrestin-2 then switches receptor signaling to a β-arrestin-dependent activation of ERK1/2. ERK1/2 is well known to promote IFN-γ production.

Automatic matches of the figure's words to Homo sapiens gene names (unchecked): GRK2, GRK5, GRK6
